# transcriptional regulatory protein LEU3
KEGG ortholog K09242
Symbol: LEU3

Functional classification
- KEGG Orthology (KO) > Brite Hierarchies > Protein families: genetic information processing > Transcription factors
- Transcription factors > Eukaryotic type > Zinc finger > Cys6 metabolic regulators in fungi

Genes in model organisms
- Saccharomyces cerevisiae (budding yeast): LEU3

References
- Friden P and Schimmel P. LEU3 of Saccharomyces cerevisiae activates multiple genes for branched-chain amino acid biosynthesis by binding to a common decanucleotide core sequence. Mol Cell Biol 8:2690-7 (1988) PMID:3043190
- Hu Y et al. The Saccharomyces cerevisiae Leu3 protein activates expression of GDH1, a key gene in nitrogen assimilation. Mol Cell Biol 15:52-7 (1995) PMID:7799961
- Friden P and Schimmel P. LEU3 of Saccharomyces cerevisiae encodes a factor for control of RNA levels of a group of leucine-specific genes. Mol Cell Biol 7:2708-17 (1987) PMID:2823102
